β-alanine biosynthesis III

Organism: Mus musculus
Source: MouseCyc (gene list; steps from MetaCyc)

Reaction steps:
1. uracil + NADPH + H+ => 5,6-dihydrouracil + NADP+ (EC 1.3.1.2; 1.3.1.2-RXN)
2. H2O + 5,6-dihydrouracil => H+ + 3-ureidopropanoate (EC 3.5.2.2; DIHYDROPYRIMIDINASE-RXN)
3. 3-ureidopropanoate + H2O + 2 H+ => β-alanine + ammonium + CO2 (EC 3.5.1.6; BETA-UREIDOPROPIONASE-RXN)

Genes (3): Dpyd, Dpys, Upb1

Identifier: PWY-3982
Synonyms: β-alanine biosynthesis
Pathway class: β Alanine Biosynthesis; Uracil Degradation
Part of: superpathway of pyrimidine ribonucleosides degradation
Linked pathways: uracil -> pyrimidine deoxyribonucleosides degradation
Expected taxonomic range: Archaea; Lachancea; Bacteria; Viridiplantae; Mammalia
